Gcdh, glutaryl-Coenzyme A dehydrogenase (Mus musculus)

Lipid-related gene in the LIPID MAPS Proteome Database (LMP001751). Gene ID 270076. UniProt Q60759, Q8BVD4.

Synonyms: 9030411L18; AI266902; D17825; GCD
Alternate names: glutaryl-CoA dehydrogenase, mitochondrial
Map Location: 8 C3 8 41.28 cM
EC Number: 1.3.8.6
Catalytic Activity: Glutaryl-CoA + electron-transfer flavoprotein = crotonyl-CoA + CO(2) + reduced electron-transfer flavoprotein.
Cofactor: Name=FAD; Xref=ChEBI:CHEBI:57692;
Function: Catalyzes the oxidative decarboxylation of glutaryl-CoA to crotonyl-CoA and CO(2) in the degradative pathway of L-lysine, L-hydroxylysine, and L-tryptophan metabolism. It uses electron transfer flavoprotein as its electron acceptor.
Pathway: Amino-acid metabolism; lysine degradation.
Pathway: Amino-acid metabolism; tryptophan metabolism.
Similarity: Belongs to the acyl-CoA dehydrogenase family. {ECO:0000305}.
Subcellular Location: Mitochondrion matrix.
Subunit: Homotetramer.
KEGG pathways: Lysine degradation; Tryptophan metabolism
GO function: acyl-CoA dehydrogenase activity (IEA); flavin adenine dinucleotide binding (IEA)
GO process: tryptophan metabolic process (IEA)
GO component: mitochondrial inner membrane (IDA); mitochondrion (IDA)
Domains: Acyl-CoA dehydrogenase, conserved site; Acyl-CoA dehydrogenase/oxidase C-terminal; Acyl-CoA dehydrogenase/oxidase, N-terminal; Acyl-CoA dehydrogenase/oxidase, N-terminal and middle domain; Acyl-CoA oxidase/dehydrogenase, central domain